Possible Homo sapiens genes, matched automatically to the figure's text: SMO, LRP6, LRP5, APC

Caption: (Top) Drosophila Hh pathway. In the “signaling off “ state, Ci and its kinases PKA, GSK3 and CK1 form a large protein complex scaffolded by Cos2 and Fu, leading to its phosphorylation and proteolysis to generate a truncated repressor form that inhibits the expression of Hh target genes. In the “signaling on “ state, Hh binds Ptc and releases its inhibition of Smo, leading to Smo phosphorylation and activation. Smo interacts with Cos2/Fu and promotes Fu phosphorylation and activation but inhibits PKA/CK1-mediated Ci phosphorylation and processing. Activated Fu converts full-length Ci into an active form that stimulates the expression of Hh target genes.(Bottom) Wnt/β-catenin pathway. In the “signaling off “ state, β-catenin and its kinases GSK3 and CK1α form a destruction complex scaffolded by Axin and APC, leading to its phosphorylation and degradation. In the “signaling on “ state, Wnt binds Fz and LRP5/6, leading to phosphorylation of LRP5/6 by GSK3 and CK1. LRP5/6 phosphorylation on the PPPSP motifs recruits the destruction complex through Axin, leading to a blockage of β-catenin phosphorylation. As a consequence, β-catenin accumulates, translocate to the nucleus, and binds TCF to turn on Wnt responsive genes.
Paper: CK1 in Developmental signaling: Hedgehog and Wnt. Jin Jiang. Curr Top Dev Biol. ;123:303-329. PMC5837819, F2
Pathway figure: CK1 in Developmental signaling: Hedgehog and Wnt
